Organism: Amoebophilus asiaticus (strain 5a2)

Member: UDP-3-O-acylglucosamine N-acyltransferase, gene lpxD (Aasi_0290), UniProt B3ER76, EC 2.3.1.191
  a UDP-3-O-[(3R)-3-hydroxyacyl]-alpha-D-glucosamine + a (3R)-hydroxyacyl-[ACP] = a UDP-2-N,3-O-bis[(3R)-3-hydroxyacyl]-alpha-D-glucosamine + holo-[ACP] + H(+) [RHEA:53836]
  Evidence for the pathway: by sequence model

Pathway: LPS lipid A biosynthesis (bacterial outer membrane biogenesis) in Amoebophilus asiaticus (strain 5a2).
